# wcaI, putative glycosyl transferase (Escherichia coli K-12)

Lipid-related gene in the LIPID MAPS Proteome Database (LMP007539). Gene ID 946588. UniProt P32057.

Synonyms: ECK2044; JW2035; yefD
Summary: WcaI is believed to be a glycosyl transferase involved in colanic acid synthesis based on sequence similarity and its presence in a putative colanic acid synthesis operon . [More information is available at EcoCyc: EG11790].
Pathway: Slime biogenesis; slime polysaccharide biosynthesis.
GO function: transferase activity (IEA)
GO process: lipopolysaccharide biosynthetic process (IEA); slime layer polysaccharide biosynthetic process (IEA)
Domains: Colanic_acid_synth_WcaI; Glyco_trans_4_N; Glycosyl transferase, family 1